A biosynthetic gene cluster
Organism: Nannizzia fulva (NCBI taxon 63401)
Biosynthetic class: NRPS
Locus: PP759370, positions 1-11722. Evidence linking the locus to the compound: Heterologous expression [doi:10.1021/acs.jnatprod.4c01116]
Annotation: completeness unknown, quality questionable.

References: doi:10.1021/acs.jnatprod.4c01116, doi:10.1021/np9903853

This cluster makes Fellutanine A, Fellutanine B, Fellutanine C, Fellutanine D (MIBiG BGC0003329).

Compounds
- Fellutanine A: C22H20N4O2, 372.4000 Da; SMILES O=C([C@H](CC1=CNC2=C1C=CC=C2)N3)N[C@@H](CC4=CNC5=C4C=CC=C5)C3=O; structure evidence: Other (Heterologous expression) [doi:10.1021/acs.jnatprod.4c01116]; NMR [doi:10.1021/np9903853, doi:10.1021/acs.jnatprod.4c01116]
- Fellutanine B: C27H28N4O2, 440.5000 Da; SMILES O=C([C@H](CC1=C(C(C)(C=C)C)NC2=C1C=CC=C2)N3)N[C@@H](CC4=CNC5=C4C=CC=C5)C3=O; structure evidence: Other (Heterologous expression) [doi:10.1021/acs.jnatprod.4c01116]; NMR [doi:10.1021/np9903853, doi:10.1021/acs.jnatprod.4c01116]
- Fellutanine C: C32H36N4O2, 508.7000 Da; SMILES O=C([C@H](CC1=C(C(C)(C=C)C)NC2=C1C=CC=C2)N3)N[C@@H](CC4=C(C(C)(C=C)C)NC5=C4C=CC=C5)C3=O; structure evidence: NMR [doi:10.1021/np9903853, doi:10.1021/acs.jnatprod.4c01116]; Other (Heterologous expression) [doi:10.1021/acs.jnatprod.4c01116]
- Fellutanine D: C32H36N4O4, 540.7000 Da; SMILES O=C([C@H]1N2[C@]3(C(C)(C=C)C)NC4=C(C=CC=C4)[C@]3(O)C1)N5[C@@H](C[C@@]6(O)C(C=CC=C7)=C7N[C@]65C(C)(C=C)C)C2=O; bioactivity: Cytotoxicity; structure evidence: NMR [doi:10.1021/np9903853, doi:10.1021/acs.jnatprod.4c01116]